Caption: In the classic or genomic pathway, androgens can move in the cytoplasm, where they bind to the AR. This induces a conformational change in AR, releasing it from heat shock proteins. AR then translocates to the nucleus, where it dimerizes, interacts with cofactors (activators or repressors of transcription), and binds to androgen response elements, where it regulates expression of target genes. Nongenomic androgen actions are regulated over a membrane-bound AR or other receptors, which then transduce the signal into the cytoplasm, interacting directly with other membrane bound factors such as PI3K or activating other pathways, which lead to changes in second messengers, cytoplasmic calcium concentration, actin skeleton changes, and eventually also to the activation of other nuclear receptors and transcription factors. AKT, serine/threonine-protein kinase; AR, androgen receptor; ARE, androgen response element; Co, cofactors of AR, either activators or repressors of transcription; HSP, heat shock protein; mAR, membrane-bound AR; NR, nuclear receptor; PI3K, phosphatidylinositol 4,5-bisphosphate 3-kinase; Ras/Raf/ERK/MAPK, kinase signaling pathway; Src, proto-oncogene tyrosine-protein kinase; TF, transcription factor. Figure based on (; ; ; ).
Paper: Evolutionary Fate of the Androgen Receptor−Signaling Pathway in Ray-Finned Fishes with a Special Focus on Cichlids. Thibault Lorin, et al. G3 (Bethesda). 2015 Nov;5(11):2275-2283. PMC4632047, Figure 1
Pathway figure: In the classic or genomic pathway, androgens can move in the cytoplasm, where they bind to the AR
